Overexpression of ING3 is associated with attenuation of migration and invasion in breast cancer
Overexpression of ING3 is associated with attenuation of migration and invasion in breast cancer. Huimeng Li, et al. Exp Ther Med. 2021 Jul;22(1):699. PMC8120550, F7

Potential pathway regulated by ING3. (A) GeneMANIA analysis revealed interaction between ING3 and a core protein of the JAK/STAT pathway, while Kyoto Encyclopedia of Genes and Genomes pathway analysis demonstrated that ING3 may regulate the JAK/STAT pathway. (B) The JAK/STAT pathway. (C) The JAK/STAT pathway is involved in ERBB signaling. (D) The JAK/STAT pathway is involved in breast cancer. ING3, inhibitor of growth 3.
